Variant: LAMB1 mutation
KEGG variant 3912v1, Homo sapiens
Type: Loss of function
Gene: LAMB1  laminin subunit beta-1 precursor

[Variations]
  mutations; OmimVar: 150240

[Networks]
  Integrin signaling (nt06548)

[Diseases]
  Lissencephaly (H00268)

[References]
  Radmanesh F et al. Mutations in LAMB1 cause cobblestone brain malformation without muscular or ocular abnormalities. Am J Hum Genet 92:468-74 (2013) PMID:23472759
